Kluyveromyces_marxianus-GEM: Pantothenate and CoA biosynthesis
Organism: Kluyveromyces marxianus
10 reactions and 11 genes.

1. pyruvate:pyruvate acetaldehydetransferase (decarboxylating);, EC 2.2.1.6
   H+ + 2 pyruvate => 2-acetyllactic acid + CO2  (mitochondrion)
   Genes: ILV2 [KLMA_30105] or ILV6 [KLMA_30148]
   KEGG R00006

2. 5,10-Methylenetetrahydrofolate:3-methyl-2-oxobutanoate hydroxymethyltransferase, EC 2.1.2.11
   3-methyl-2-oxobutanoate + 5,10-methylenetetrahydrofolate + 2 H+ + H2O => 2-dehydropantoate + THF  (mitochondrion)
   Genes: ECM31 [KLMA_10804]
   KEGG R01226

3. (R)-Pantoate:NADP+ 2-oxidoreductase, EC 1.1.1.169
   (R)-pantoate + NADP(+) <=> 2-dehydropantoate + H+ + NADPH  (cytoplasm)
   Genes: PAN5 [KLMA_30545]
   KEGG R02472

4. ATP:pantothenate 4'-phosphotransferase, EC 2.7.1.33
   (R)-pantothenate + ATP + 2 H+ => (R)-4-phosphopantothenic acid + ADP  (cytoplasm)
   Genes: CAB1 [KLMA_10036]
   KEGG R03018

5. (R)-4'-Phosphopantothenate:L-cysteine ligase, EC 6.3.2.5
   (R)-4-phosphopantothenic acid + ATP + L-cysteine => AMP + diphosphate + 4 H+ + N-[(R)-4-phosphonopantothenoyl]-L-cysteine  (cytoplasm)
   Genes: CAB2 [KLMA_80113]
   KEGG R04230

6. N-[(R)-4'-Phosphopantothenoyl]-L-cysteine carboxy-lyase, EC 4.1.1.36
   H+ + N-[(R)-4-phosphonopantothenoyl]-L-cysteine => CO2 + pantetheine 4-phosphate  (cytoplasm)
   Genes: CAB3 [KLMA_60162] or VHS3 [KLMA_30254]
   KEGG R03269

7. ATP:pantetheine-4'-phosphate adenylyltransferase, EC 2.7.7.3
   ATP + H+ + pantetheine 4-phosphate => 3-dephospho-CoA + diphosphate  (cytoplasm)
   Genes: CAB4 [KLMA_80200]
   KEGG R03035

8. ATP:dephospho-CoA 3'-phosphotransferase, EC 2.7.1.24
   3-dephospho-CoA + ATP => ADP + CoA + H+  (cytoplasm)
   Genes: CAB5 [KLMA_50578]
   KEGG R00130

9. Dephospho-CoA nucleotidohydrolase, EC 3.6.1.9
   3-dephospho-CoA + H2O => AMP + 2 H+ + pantetheine 4-phosphate  (cytoplasm)
   Genes: NPP1 [KLMA_10559]
   KEGG R03036

10. (R)-4'-Phosphopantothenate:L-cysteine ligase, EC 6.3.2.5
   (R)-4-phosphopantothenic acid + CTP + L-cysteine => CMP + diphosphate + 4 H+ + N-[(R)-4-phosphonopantothenoyl]-L-cysteine  (cytoplasm)
   Genes: CAB2 [KLMA_80113]
   KEGG R04231